Organism: Homo sapiens

Steps in order:

Step 1: Palmitoylation
Equation: Wnt => Wnt {palmitoylated}
Compartment: endoplasmic reticulum
Catalyst: Porcupine [endoplasmic reticulum ( integral to membrane )]
Where:
  Wnt: family of Homo sapiens WNT10A, WNT1, WNT5B, WNT7A, WNT8A, WNT11, WNT10B, WNT7B, WNT4, WNT3A, WNT3, WNT9B, WNT9A, WNT8B, WNT2B, WNT2, WNT16, WNT5A, WNT6; Caenorhabditis elegans mom-2; Drosophila melanogaster wg
  Porcupine: family of Caenorhabditis elegans mom-1; Drosophila melanogaster por
References, PMID: 15473860, 10694878, 12717451, 9288750, 8985181, 15166250
Leads to: step 2

Step 2: Translocation
Equation: Wnt {palmitoylated} [endoplasmic reticulum] => Wnt {palmitoylated} [extracellular region]
References, PMID: 15473860

Genes (19): WNT1, WNT10A, WNT10B, WNT11, WNT16, WNT2, WNT2B, WNT3, WNT3A, WNT4, WNT5A, WNT5B, WNT6, WNT7A, WNT7B, WNT8A, WNT8B, WNT9A, WNT9B
Caenorhabditis elegans genes: mom-1, mom-2
Drosophila melanogaster genes: por, wg

Name of the pathway: Wnt secretory pathway (Canonical) ( Mammalian Wnt signaling pathway Diagram )
INOH (Pathway Commons 12) MI0018524

References, PMID: 15473860